Organism: Homo sapiens

Regulation collected from pathway and interaction resources:
ATM (Serine-protein kinase ATM) acts on [this gene product] [SPIKE; PMID 17525332]
AR (Androgen receptor) regulates transcription of [this gene product] [HTRIdb; PMID 20610535]
FOXP3 (Forkhead box protein P3) regulates transcription of [this gene product] [HTRIdb; PMID 20554955]
Binding partners, no direction known: SMAD9 [HPRD, SPIKE; PMID 15231748]

Intercellular roles and location: intracellular

Target: ZNF592
Identifier: Q92610
Protein name: Zinc finger protein 592